MNXR192511: MALTODEG-RXN.c

Reaction: alpha-maltohexaose + D-maltose = alpha-maltoheptaose + beta-D-glucose
Mass and charge balanced.

The same reaction in each source database:
- ModelSEED rxn20165 (MALTODEG-RXN.c): Maltose + Maltohexaose = beta-D-Glucose + Celloheptaose
